IFT27 (Homo sapiens): relations recorded in Comparative Toxicogenomics Database
Pathway Commons computed the links between genes from records about chemicals. Many just mean that two genes share a chemical or a treatment in the cited papers.

IFT27 has its expression controlled by FGF2 [PMID 37664457].
IFT27 is affected by 2,3,7,8-tetrachlorodibenzodioxine [PMID 11007951, 15034205, 32109520]; 2-methylcholine [PMID 21179406]; CGP 52608 [PMID 28238834]; CH-223191 [PMID 28655636]; acetylsalicylic acid [PMID 11906190]; acrylamide [PMID 32763439]; aristolochic acid A [PMID 33212167]; calcium dichloride [PMID 25824407]; cisplatin [PMID 27392435]; cobalt dichloride [PMID 19376846]; cycloheximide [PMID 11007951]; cyclosporin A [PMID 20106945]; diazinon [PMID 22964155]; disodium selenite [PMID 24383545]; doxorubicin [PMID 29803840]; gallic acid [PMID 34408198]; hydrogen peroxide [PMID 21179406]; ivermectin [PMID 32959892]; methylmercury chloride [PMID 28001369]; nickel atom [PMID 14575637, 24768652]; paracetamol [PMID 29067470]; sunitinib [PMID 31533062]; temozolomide [PMID 31758290]; trichostatin A [PMID 14575637].
IFT27 is in a complex with RORA.